Menth-8-en-2-one (cpd18001) in ModelSEED biochemistry

formula C10H16O, charge 0; SMILES C=C(C)C1CCC(C)C(=O)C1; InChIKey AZOCECCLWFDTAP-UHFFFAOYSA-N

Synonyms: 2-Methyl-5-(1-methylethenyl)cyclohexanone; 2-methyl-5-(prop-1-en-2-yl)cyclohexanone; 2-methyl-5-isopropenylcyclohexanone; 5-isopropenyl-2-methylcyclohexanone; 8-p-Menthen-2-one; dihydrocarvone; p-Menth-8(9)-en-2-one; p-Menth-8-en-2-one

KEGG C18018; ChEBI 23733

Formed in:
- NAD + Menth-8-en-2-ol <=> NADH + H+ + Menth-8-en-2-one (rxn14267, EC 1.1.1.296)
Consumed in:
- NADPH + O2 + H+ + Menth-8-en-2-one => H2O + NADP + 4-isopropenyl-7-methyloxepan-2-one (rxn50073)
- NADPH + O2 + H+ + Menth-8-en-2-one => H2O + NADP + 6-isopropenyl-3-methyloxepan-2-one (rxn50082)